FOXA2 and FOXA3 transcription factor networks
Source: NCI Pathway Interaction Database, through Pathway Commons. Organism: Homo sapiens.
Genes (45): ABCC8, ACADM, ACADVL, AFP, AKT1, ALAS1, ALB, ALDOB, APOA1, BDH1, CEBPA, CEBPB, CEBPD, CPT1A, CPT1B, CPT1C, CREB1, DLK1, F2, FOXA1, FOXA2, FOXA3, FOXF1, G6PC1, GCK, HADH, HMGCS1, HNF1A, HNF4A, IGFBP1, INS, KCNJ11, LPL, NF1, NKX2-1, NR3C1, PCK1, PDX1, PKLR, SLC2A2, SP1, TAT, TFRC, TTR, UCP2
These relations were computed from reaction records, so a cited paper may support only one of the underlying steps.

Binary relations derived from the pathway's reactions:
- AKT1 controls phosphorylation of FOXA2 [PMID 14500912, 23416070].
- Each of CEBPA, CEBPB, CEBPD controls expression of G6PC1 [PMID 9369482]; TTR [PMID 2786140, 7565696, 15959514].
- CREB1 controls expression of G6PC1 [PMID 9369482]; PCK1 [PMID 7565696, 8813720, 9632808, 15616563, 16098831].
- FOXA1 controls expression of AFP [PMID 9891062, 10455192, 15959514]; ALB [PMID 7565696, 15959514]; NKX2-1 [PMID 8668179]; TTR [PMID 2786140, 7565696, 15959514].
- FOXA2 controls expression of ABCC8, HADH, KCNJ11 [PMID 15314688]; ACADM, ACADVL, BDH1, CPT1A, CPT1B, CPT1C, GCK, HMGCS1, HNF4A, PKLR [PMID 15616563]; ALAS1 [PMID 15123725]; ALDOB [PMID 7565696]; APOA1 [PMID 8662915]; DLK1, LPL [PMID 12865419]; F2 [PMID 12911579]; IGFBP1 [PMID 7524494, 16098831]; NKX2-1 [PMID 8668179]; PCK1 [PMID 7565696, 8813720, 9632808, 15616563, 16098831]; PDX1 [PMID 11278466, 12145169]; SLC2A2 [PMID 10748140]; TAT [PMID 9632808, 16098831]; TFRC [PMID 7565696, 9632808]; UCP2 [PMID 12865419, 15616563].
- FOXA3 controls expression of AFP [PMID 10455192, 15959514]; ALB [PMID 7565696, 15959514]; G6PC1 [PMID 9369482]; PCK1 [PMID 7565696, 8813720, 9632808, 15616563, 16098831]; TAT [PMID 9632808, 16098831]; TFRC [PMID 7565696, 9632808]; TTR [PMID 2786140, 7565696, 15959514].
- FOXF1 controls expression of NKX2-1 [PMID 8668179].
- HNF1A controls expression of ALDOB [PMID 7565696]; G6PC1 [PMID 9369482]; PDX1 [PMID 11278466, 12145169]; SLC2A2 [PMID 10748140, 11575290, 11978637].
- HNF4A controls expression of APOA1 [PMID 8662915]; F2 [PMID 12911579]; TTR [PMID 2786140, 7565696, 15959514].
- INS controls expression of ALAS1 [PMID 15123725, 28628672]; IGFBP1 [PMID 7524494, 16098831].
- NF1 controls expression of ALAS1 [PMID 15123725].
- NR3C1 controls expression of IGFBP1 [PMID 7524494, 16098831]; TAT [PMID 2905764, 9632808, 16098831, 18337589, 35589016].
- SP1 controls expression of F2 [PMID 12911579]; PDX1 [PMID 11278466, 12145169].